7,9,12-Octaketide intermediate 3 (cpd19594) in ModelSEED biochemistry

formula C16H15O6RS, charge 0; SMILES *SC(=O)CC(=O)CC(=O)Cc1cccc(O)c1C(=O)CC(C)=O

KEGG C18329

Formed in:
- 7,9,12-Octaketide intermediate 2 <=> 2 H2O + 7,9,12-Octaketide intermediate 3 (rxn16125, EC 4.2.1.-)
Consumed in:
- 7,9,12-Octaketide intermediate 3 <=> H2O + Octaketide bicyclic intermediate (rxn16154, EC 4.-.-.-)